SMAD1
Organism: Homo sapiens
Identifier: Q15797
Protein name: SMAD family member 1

Regulation collected from pathway and interaction resources:
SMURF1 (E3 ubiquitin-protein ligase SMURF1) inhibits SMAD1 [HINT, HPRD, LMPID, Lit-BM-17, SIGNOR, SPIKE; PMID 14701756, 16611643, 17510966, 17676934, 19914168, 19917253, 21685363, 21708152, 22152476, 22670624, 24828823, 28881580, 15761153, 15221015, 15231748, 17289590, 27447855, 22298955]
ACVR1 (Activin receptor type-1) activates SMAD1 [BEL-Large-Corpus, HPRD, HPRD-phos, PhosphoPoint, PhosphoSite, SIGNOR, SPIKE, SignaLink3, Wang, iPTMnet, phosphoELM; PMID 10085121, 19651622, 9136927, 9748228, 10583507, 10652350, 9335504, 11792802, 16189514, 18988627, 23331499]
SMURF2 (E3 ubiquitin-protein ligase SMURF2) activates (majority of sources) or inhibits SMAD1 [DIP, HINT, HPRD, HuRI, IntAct, Lit-BM-17, SIGNOR, SPIKE, SignaLink3, Wang; PMID 20937913, 11016919, 11158580, 14701756, 33961781, 15231748, 32296183, 15221015, 22298955, 23331499]
BMPR1B (Bone morphogenetic protein receptor type-1B) activates SMAD1 [BEL-Large-Corpus, HPRD, PhosphoNetworks, PhosphoPoint, PhosphoSite, SIGNOR, SignaLink3, Wang, iPTMnet, phosphoELM; PMID 10085121, 9136927, 9335504, 9748228, 11792802, 15212693, 19620713, 23331499, 9766532]
SMAD6 (SMAD family member 6) activates (majority of sources) or inhibits SMAD1 [Cui2007, HPRD, KEGG, Lit-BM-17, SIGNOR, SignaLink3, Wang; PMID 11483516, 12857866, 9256479, 9436979, 18988627, 21071413, 23331499, 9335505]
BMPR1A (Bone morphogenetic protein receptor type-1A) activates SMAD1 [BEL-Large-Corpus, BioGRID, HINT, HPRD, KEGG, Kinexus, Lit-BM-17, PhosphoPoint, SIGNOR, SPIKE, Wang, iPTMnet; PMID 9136927, 24412244, 11438941, 11792802, 19620713, 16189514]
STUB1 (E3 ubiquitin-protein ligase CHIP) inhibits SMAD1 [HINT, HPRD, Lit-BM-17, SIGNOR; PMID 14701756, 15708501, 21454478, 23344957, 15761153, 22298955]
TGFBR1 (TGF-beta receptor type-1) activates SMAD1 [BEL-Large-Corpus, HPRD, HPRD-phos, PhosphoPoint, PhosphoSite, Wang, iPTMnet, phosphoELM; PMID 10085121, 19651622, 9136927, 9748228, 9335504, 15212693]
LEMD3 (Inner nuclear membrane protein Man1) inhibits SMAD1 [HINT, HPRD, HuRI, IntAct, KEGG, Lit-BM-17, SPIKE; PMID 15489854, 30321401, 33961781, 15231748, 32296183]
MAPK1 (Mitogen-activated protein kinase 1) inhibits SMAD1 [HINT, HPRD, HPRD-phos, KEGG, NCI-PID, PhosphoNetworks, PhosphoPoint, PhosphoSite, REACH, SIGNOR, iPTMnet, phosphoELM; PMID 17289590, 18045539, 19914168, 9335504, 19914161]
ACVRL1 (Activin receptor type-1-like) activates (majority of sources) or inhibits SMAD1 [HINT, SignaLink3, Wang; PMID 19592636, 34157307, 23331499, 9748228]
EP300 (Histone acetyltransferase p300) activates SMAD1 [HPRD, NetPath, SIGNOR, Wang; PMID 10673036, 14500836, 12419246, 22298955]
CTDSP1 (Carboxy-terminal domain RNA polymerase II polypeptide A small phosphatase 1) inhibits (majority of sources) or activates SMAD1 [DEPOD, NCI-PID, SIGNOR, SignaLink3, Wang; PMID 16882717, 17085434, 23331499]
CTDSP2 (Carboxy-terminal domain RNA polymerase II polypeptide A small phosphatase 2) inhibits (majority of sources) or activates SMAD1 [DEPOD, NCI-PID, SIGNOR, SignaLink3, Wang; PMID 16882717, 17085434, 23331499]
GSK3B (Glycogen synthase kinase-3 beta) activates (majority of sources) or inhibits SMAD1 [Lit-BM-17, PhosphoSite, SIGNOR, SignaLink3, iPTMnet; PMID 18045539, 25241761, 23331499]
MAPK3 (Mitogen-activated protein kinase 3) activates (majority of sources) or inhibits SMAD1 [NCI-PID, SIGNOR, SignaLink3; PMID 9335504, 10197981, 23331499]
NOTCH1 (Neurogenic locus notch homolog protein 1) activates SMAD1 [Cui2007, NetPath, SignaLink3, Wang; PMID 14500836, 14597575, 23331499]
YAP1 (Transcriptional coactivator YAP1) activates SMAD1 [HINT, Lit-BM-17, SIGNOR, SPIKE; PMID 19914168, 21685363, 23431053]
ATM (Serine-protein kinase ATM) activates SMAD1 [PhosphoSite, REACH, SIGNOR, Sparser, iPTMnet; PMID 22588298, 23277204]
CCNC+CDK8+MED12+MED13+MED13L complex inhibits SMAD1 [SIGNOR; PMID 19914161, 19914168]
CDK8 (Cyclin-dependent kinase 8) inhibits SMAD1 [HPRD, PhosphoSite, SIGNOR, iPTMnet, phosphoELM; PMID 19914161, 19914168]
CDK9 (Cyclin-dependent kinase 9) inhibits SMAD1 [HPRD, PhosphoSite, SIGNOR, iPTMnet, phosphoELM; PMID 19914161, 19914168]
CILK1 (Serine/threonine-protein kinase ICK) acts on SMAD1 [HPRD, PhosphoPoint, SPIKE; PMID 15231748, 16189514]
CTDSPL (CTD small phosphatase-like protein) inhibits SMAD1 [DEPOD, NCI-PID, SIGNOR, Wang; PMID 16882717, 17085434]
HIPK2 (Homeodomain-interacting protein kinase 2) activates (majority of sources) or inhibits SMAD1 [HPRD, PhosphoPoint, SignaLink3, Wang; PMID 12874272, 23331499]
PPM1A (Protein phosphatase 1A) activates (majority of sources) or inhibits SMAD1 [DEPOD, NCI-PID, SIGNOR, SignaLink3, Wang; PMID 16931515, 23331499]
SKIL (Ski-like protein) inhibits SMAD1 [HPRD, SIGNOR; PMID 12426322, 12419246]
SMAD2 (SMAD family member 2) activates SMAD1 [HINT, InnateDB, KEGG, Lit-BM-17; PMID 9111321, 18729074]
BMP4 (Bone morphogenetic protein 4) activates SMAD1 [Sparser, Wang; PMID 29780169]
BMPR1A+BMPR1B+BMPR2 complex activates SMAD1 [SIGNOR; PMID 9136927]
CREB1 (Cyclic AMP-responsive element-binding protein 1) activates SMAD1 [SPIKE; PMID 20864035]
CREBBP+EP300 complex activates SMAD1 [SIGNOR; PMID 12419246]
EIF2AK4 (eIF-2-alpha kinase GCN2) acts on SMAD1 [HPRD, PhosphoPoint; PMID 15761153]
MAP3K7 (Mitogen-activated protein kinase kinase kinase 7) activates SMAD1 [REACH, SIGNOR; PMID 19536134]
MAP4K4 (Mitogen-activated protein kinase kinase kinase kinase 4) inhibits SMAD1 [PhosphoSite, SIGNOR; PMID 21690388]
MAST4 (Microtubule-associated serine/threonine-protein kinase 4) acts on SMAD1 [PhosphoPoint, SPIKE; PMID 15231748]
MINK1 (Misshapen-like kinase 1) inhibits SMAD1 [PhosphoSite, SIGNOR, dbPTM, iPTMnet; PMID 21690388]
PAK1 (Serine/threonine-protein kinase PAK 1) acts on SMAD1 [HPRD, PhosphoPoint; PMID 15761153]
PDP1 ([Pyruvate dehydrogenase [acetyl-transferring]]-phosphatase 1, mitochondrial) inhibits SMAD1 [DEPOD, SIGNOR; PMID 16510868]
PDP2 ([Pyruvate dehydrogenase [acetyl-transferring]]-phosphatase 2, mitochondrial) inhibits SMAD1 [DEPOD, SIGNOR; PMID 16510868]
PPP2CA (Serine/threonine-protein phosphatase 2A catalytic subunit alpha isoform) acts on SMAD1 [DEPOD; PMID 19339557]
PPP2CB (Serine/threonine-protein phosphatase 2A catalytic subunit beta isoform) acts on SMAD1 [DEPOD; PMID 19339557]
SKI (Ski oncogene) inhibits SMAD1 [SIGNOR; PMID 12419246]
TGFB1I1 (Transforming growth factor beta-1-induced transcript 1 protein) inhibits SMAD1 [SignaLink3; PMID 21996749]
TNIK (TRAF2 and NCK-interacting protein kinase) inhibits SMAD1 [PhosphoSite, SIGNOR, iPTMnet; PMID 21690388]
ZRANB2 (Zinc finger Ran-binding domain-containing protein 2) inhibits SMAD1 [SignaLink3; PMID 22021003]
Signalling regulators without a cited paper, each activates SMAD1: ACVR1B+ACVR2B, ACVR1+ACVR2A, ACVR1+ACVR2B, ACVR1+AMHR2, ACVR1+BMPR2, ACVR2A+ACVRL1, ACVR2A+BMPR1A, ACVR2A+BMPR1B, ACVR2B+BMPR1A, ACVR2B+BMPR1B, ACVR2B+TGFBR1, ACVRL1+BMPR2, AMHR2+BMPR1A, AMHR2+BMPR1B, BMPR1A+BMPR2, BMPR1B+BMPR2 [KEGG-MEDICUS]; ACVR2A, ACVR2B, AMH, BMP1, BMP2, BMP6, BMP7, BMPR2, CAV1, CSNK2B, ENG, GDF2, TGFB1, TGFB2, TGFB3, TGFBR2 [Wang]; AMHR2 [KEGG, Wang]
Signalling regulators without a cited paper, each acts on SMAD1: CDK7 [HPRD, PhosphoSite, iPTMnet, phosphoELM]; MAP2K3, UHMK1 [PhosphoPoint]; PRKCD [iPTMnet]
Signalling regulators without a cited paper, each inhibits SMAD1: EPHB2, TMEM53 [KEGG]; PPP1CA [Wang]; SMAD7, SMAD9 [KEGG, Wang]
AR (Androgen receptor) regulates transcription of SMAD1 [HTRIdb; PMID 20610535]
GATA1 (Erythroid transcription factor) induces transcription of SMAD1 [TRRUST, DoRothEA confidence D; PMID 22036566]
STAT3 (Signal transducer and activator of transcription 3) induces transcription of SMAD1 [TFactS; PMID 16293640]
TCF7L2 (Transcription factor 7-like 2) induces transcription of SMAD1 [ExTRI, GEREDB, NTNU.Curated; PMID 20803090]
hsa-miR-26a-5p targets the mRNA of SMAD1 [miRTarBase, miRecords, ncRDeathDB; PMID 14697198, 18197755, 20857419, 23028144, 24047927, 26548531, 17922609]
hsa-miR-30b-5p targets the mRNA of SMAD1 [miRTarBase, ncRDeathDB; PMID 22253433, 23968872]
hsa-miR-100 targets the mRNA of SMAD1 [miRTarBase; PMID 34256859]
hsa-miR-135a targets the mRNA of SMAD1 [miRTarBase; PMID 34145212]
hsa-miR-144* targets the mRNA of SMAD1 [miRTarBase; PMID 31853287]
hsa-miR-155-5p targets the mRNA of SMAD1 [miRTarBase; PMID 20427544]
hsa-miR-205-5p targets the mRNA of SMAD1 [miRTarBase; PMID 23800974]
hsa-miR-26a-1* targets the mRNA of SMAD1 [ncRDeathDB; PMID 20857419]
hsa-miR-26b-5p targets the mRNA of SMAD1 [miRTarBase; PMID 27027434]
hsa-miR-30a-5p targets the mRNA of SMAD1 [miRTarBase; PMID 22253433]
hsa-miR-30b* targets the mRNA of SMAD1 [ncRDeathDB; PMID 23968872]
hsa-miR-30c targets the mRNA of SMAD1 [miRTarBase; PMID 22253433]
hsa-miR-30d-5p targets the mRNA of SMAD1 [miRTarBase; PMID 22253433]
hsa-miR-424-3p targets the mRNA of SMAD1 [miRTarBase; PMID 36846585]
hsa-miR-486 targets the mRNA of SMAD1 [miRTarBase; PMID 34158869]
hsa-miR-675b;hsa-miR-675* targets the mRNA of SMAD1 [miRTarBase; PMID 24532688]
microRNAs without a cited paper, each targets the mRNA of SMAD1: hsa-miR-199a* [miR2Disease]
Dephosphorylation at Ser187 by CTDSP2 [DEPOD, SIGNOR; PMID 16882717, 17085434]; CTDSPL [DEPOD, SIGNOR; PMID 16882717, 17085434]; CTDSP1 [DEPOD, SIGNOR; PMID 16882717, 17085434]
Phosphorylation at Ser187 by MAPK1 [KEA, NCI-PID, PhosphoNetworks, PhosphoSite, REACH, SIGNOR, phosphoELM; PMID 9335504, 17289590, 19914161]; CTDSP2 [NCI-PID, SIGNOR; PMID 17085434]; CTDSPL [NCI-PID, SIGNOR; PMID 17085434]; MED13 [PhosphoSite, SIGNOR, phosphoELM; PMID 19914161]; MED13L [PhosphoSite, SIGNOR, phosphoELM; PMID 19914161]; MED12 [PhosphoSite, SIGNOR, phosphoELM; PMID 19914161]; CCNC [PhosphoSite, SIGNOR, phosphoELM; PMID 19914161]; CDK8 [PhosphoSite, SIGNOR, phosphoELM; PMID 19914161]; CTDSP1 [NCI-PID, SIGNOR; PMID 17085434]; CDK9 [PhosphoSite, SIGNOR, phosphoELM; PMID 19914161]
Dephosphorylation at Ser195 by CTDSP2 [DEPOD, SIGNOR; PMID 16882717, 17085434]; CTDSPL [DEPOD, SIGNOR; PMID 16882717, 17085434]; CTDSP1 [DEPOD, SIGNOR; PMID 16882717, 17085434]
Phosphorylation at Ser195 by MAPK1 [HPRD, KEA, NCI-PID, PhosphoNetworks, PhosphoSite, REACH, SIGNOR, phosphoELM; PMID 9335504, 17289590, 19914161, 19914168]; MED13 [HPRD, PhosphoSite, SIGNOR, phosphoELM; PMID 19914161, 19914168]; MED13L [HPRD, PhosphoSite, SIGNOR, phosphoELM; PMID 19914161, 19914168]; MED12 [HPRD, PhosphoSite, SIGNOR, phosphoELM; PMID 19914161, 19914168]; CCNC [HPRD, PhosphoSite, SIGNOR, phosphoELM; PMID 19914161, 19914168]; CDK8 [HPRD, PhosphoSite, SIGNOR, phosphoELM; PMID 19914161, 19914168]; CDK9 [HPRD, PhosphoSite, SIGNOR, phosphoELM; PMID 19914161, 19914168]; CTDSP2 [NCI-PID, SIGNOR; PMID 17085434]; CTDSPL [NCI-PID, SIGNOR; PMID 17085434]; CTDSP1 [NCI-PID, SIGNOR; PMID 17085434]
Phosphorylation at Thr202 by GSK3B [PhosphoSite]
Dephosphorylation at Ser206 by CTDSP2 [DEPOD, SIGNOR; PMID 16882717, 17085434]; CTDSPL [DEPOD, SIGNOR; PMID 16882717, 17085434]; CTDSP1 [DEPOD, SIGNOR; PMID 16882717, 17085434]
Phosphorylation at Ser206 by MAPK1 [HPRD, KEA, NCI-PID, PhosphoNetworks, PhosphoSite, REACH, SIGNOR, phosphoELM; PMID 9335504, 17289590, 19914161]; CTDSP2 [NCI-PID, SIGNOR; PMID 17085434]; CTDSPL [NCI-PID, SIGNOR; PMID 17085434]; MED13 [HPRD, PhosphoSite, SIGNOR, phosphoELM; PMID 19914161]; MED13L [HPRD, PhosphoSite, SIGNOR, phosphoELM; PMID 19914161]; MED12 [HPRD, PhosphoSite, SIGNOR, phosphoELM; PMID 19914161]; CCNC [HPRD, PhosphoSite, SIGNOR, phosphoELM; PMID 19914161]; CDK8 [HPRD, PhosphoSite, SIGNOR, phosphoELM; PMID 19914161]; CTDSP1 [NCI-PID, SIGNOR; PMID 17085434]; CDK9 [HPRD, PhosphoSite, SIGNOR, phosphoELM; PMID 19914161]; CDK7 [HPRD, PhosphoSite, phosphoELM]
Dephosphorylation at Ser214 by CTDSP2 [SIGNOR; PMID 17085434]; CTDSPL [SIGNOR; PMID 17085434]; CTDSP1 [SIGNOR; PMID 17085434]
Phosphorylation at Ser214 by MAPK1 [HPRD, KEA, NCI-PID, PhosphoNetworks, PhosphoSite, REACH, SIGNOR, phosphoELM; PMID 9335504, 17289590, 19914161, 19914168]; MED13 [HPRD, PhosphoSite, SIGNOR, phosphoELM; PMID 19914161, 19914168]; MED13L [HPRD, PhosphoSite, SIGNOR, phosphoELM; PMID 19914161, 19914168]; MED12 [HPRD, PhosphoSite, SIGNOR, phosphoELM; PMID 19914161, 19914168]; CCNC [HPRD, PhosphoSite, SIGNOR, phosphoELM; PMID 19914161, 19914168]; CDK8 [HPRD, PhosphoSite, SIGNOR, phosphoELM; PMID 19914161, 19914168]; CDK9 [HPRD, PhosphoSite, SIGNOR, phosphoELM; PMID 19914161, 19914168]; CTDSP2 [NCI-PID, SIGNOR; PMID 17085434]; CTDSPL [NCI-PID, SIGNOR; PMID 17085434]; CTDSP1 [NCI-PID, SIGNOR; PMID 17085434]
Phosphorylation at Ser239 by ATM [PhosphoSite, REACH, SIGNOR, Sparser; PMID 22588298, 23277204]
Phosphorylation at Thr322 by MINK1 [PhosphoSite, SIGNOR, dbPTM; PMID 21690388]; TNIK [PhosphoSite, SIGNOR; PMID 21690388]; MAP4K4 [PhosphoSite, SIGNOR; PMID 21690388]
Phosphorylation at Ser462 by TGFBR1 [BEL-Large-Corpus, HPRD, KEA, PhosphoSite, phosphoELM; PMID 10085121, 9136927, 9748228, 9335504, 15212693]; BMPR1B [HPRD, KEA, PhosphoSite, SIGNOR, phosphoELM; PMID 10085121, 9136927, 9335504, 9748228]; ACVR1 [HPRD, KEA, PhosphoSite, phosphoELM; PMID 10085121, 9136927, 9335504, 9748228]; BMPR1A [KEA; PMID 9136927]
Phosphorylation at Ser463 by ACVR1 [BEL-Large-Corpus, HPRD, KEA, PhosphoSite, SIGNOR, phosphoELM; PMID 10085121, 19651622, 9136927, 9748228, 9335504, 11792802]; TGFBR1 [HPRD, KEA, PhosphoSite, phosphoELM; PMID 10085121, 19651622, 9136927, 9748228, 9335504]; BMPR1B [HPRD, KEA, PhosphoSite, SIGNOR, phosphoELM; PMID 10085121, 9136927, 9335504, 9748228]; BMPR1A [KEA, SIGNOR; PMID 9136927]
Phosphorylation at Ser465 by BMPR1B [BEL-Large-Corpus, HPRD, KEA, PhosphoSite, SIGNOR, phosphoELM; PMID 10085121, 9136927, 9335504, 9748228, 11792802, 15212693]; TGFBR1 [BEL-Large-Corpus, HPRD, KEA, PhosphoSite, phosphoELM; PMID 10085121, 19651622, 9136927, 9748228, 9335504, 15212693]; ACVR1 [HPRD, KEA, PhosphoSite, SIGNOR, phosphoELM; PMID 10085121, 19651622, 9136927, 9748228]; BMPR1A [BEL-Large-Corpus, KEA, SIGNOR; PMID 9136927, 11792802]
Binding partners, no direction known: AKR1B1 [HPRD, SPIKE; PMID 15231748, 16189514]; ANKRD27 [HPRD, SPIKE; PMID 15231748]; AP2A2 [HPRD, SPIKE; PMID 15231748, 16189514]; AR [HPRD, IntAct, Lit-BM-17, SPIKE; PMID 17183365, 23734213]; CHMP3 [HPRD, SPIKE; PMID 15231748, 16189514]; DAB2 [Cui2007, Wang]; DUSP9 [KEGG]; EWSR1 [HPRD, SPIKE; PMID 15231748, 16713569]; GMEB1 [HPRD, SPIKE; PMID 15231748, 16189514]; HBP1 [HPRD, SPIKE; PMID 15231748, 16713569]; INPP4A [HPRD, SPIKE; PMID 15231748, 16189514]; KAT2B [Cui2007, HPRD, NetPath, SPIKE, Wang; PMID 14500836]; KMT2B [HPRD, SPIKE; PMID 15231748]; KMT2D [HPRD, SPIKE; PMID 15231748]; MBD1 [HPRD, SPIKE; PMID 15231748, 16713569]; MED6 [HPRD, SPIKE; PMID 12167862]; MEN1 [BioGRID, HPRD, SPIKE; PMID 12649288, 15150273]; NEDD4 [BioGRID, Lit-BM-17, SPIKE; PMID 21308777, 15231748]; NEDD9 [HPRD, Lit-BM-17, SPIKE; PMID 11118211, 15231748]; NEUROG1 [HPRD, SPIKE; PMID 11239394, 16189514]; NOTCH2 [HPRD, SPIKE; PMID 15231748]; NOTCH3 [Cui2007, Wang]; PIAS1 [HPRD, SPIKE; PMID 15231748]; PIAS4 [HINT, HPRD, Lit-BM-17, SPIKE; PMID 12904571, 15231748, 16189514]; PIGQ [HPRD, SPIKE; PMID 15231748, 16189514]; PSMB4 [BioGRID, HINT, HPRD, HuRI, IntAct, Lit-BM-17, SPIKE; PMID 11438941, 11571290, 12097147, 15231748, 32296183, 16189514]; PSMD1 [HPRD, SPIKE; PMID 15231748]; PSMD11 [HPRD, SPIKE; PMID 15231748]; PUM1 [HPRD, SPIKE; PMID 15231748, 16713569]; RFX1 [HPRD, SPIKE; PMID 15231748]
Binding partners, no direction known: RPS27A [HINT, HPRD; PMID 11438941, 15761153]; SF3B1 [HPRD, SPIKE; PMID 15231748]; SMAD1 [HINT, HPRD, IntAct, Lit-BM-17, NetPath; PMID 11016919, 11779505, 15246821, 9111321, 15231748, 14500836]; SMAD3 [HINT, HPRD, InnateDB, Lit-BM-17; PMID 9111321, 15761153, 18729074]; SMAD5 [HPRD, SPIKE, Wang; PMID 15231748, 16189514]; SMARCE1 [HPRD, SPIKE; PMID 15231748]; SNRNP70 [HPRD, SPIKE; PMID 15231748]; SOX5 [HPRD, SPIKE; PMID 15231748]; SQSTM1 [HPRD, InnateDB; PMID 15761153]; STARD13 [HPRD, SPIKE; PMID 15231748]; TOB1 [HPRD, SPIKE; PMID 11163184, 16189514]; TTF1 [HPRD, SPIKE; PMID 15231748]; TTF2 [HPRD, SPIKE; PMID 15231748]; UBA52 [HINT, HPRD; PMID 11438941, 15761153]; XPC [HPRD, SPIKE; PMID 15231748]; ZBTB44 [HPRD, SPIKE; PMID 15231748, 16189514]; ZDHHC3 [HPRD, SPIKE; PMID 15231748, 16713569]; ZEB2 [HINT, HPRD, Lit-BM-17, SPIKE; PMID 10400677, 12714599, 15231748, 22365546]; ZNF423 [HPRD, SPIKE; PMID 10660046, 16713569]; ZNF510 [HPRD, SPIKE; PMID 15231748]; ZNF512B [InnateDB, SPIKE; PMID 15231748]; ZNF76 [HPRD, SPIKE; PMID 15231748]; ZNF8 [HINT, HPRD, InnateDB; PMID 12370310, 15231748]; ZSCAN4 [HPRD, SPIKE; PMID 15231748]

Intercellular roles and location: intracellular
NetPath pathways: Advanced glycation end-products (AGE/RAGE); Hedgehog; Notch; Wnt
SignaLink pathways: TGF